Data on one enzyme class from the literature (BRENDA)
Reaction: (2E,6E)-farnesol + NADP+ = (2E,6E)-farnesal + NADPH + H+

Natural substrates and products:
- farnesol + NADP+ -> farnesal + NADPH; Manduca sexta [Sperry 2001]

Substrates and products:
- (2E,6E)-farnesol is the most preferred substrate; Theobroma cacao [Satyaveanthan 2021]
- enzyme is highly specific for trans, trans-farnesol, and NADP+; Plutella xylostella [Zifruddin 2021]
- no activity is detected for butanol, ethanol, or glycerol, or for farnesal or farnesoic acid; Aedes aegypti [Mayoral 2009]
- trans,trans-farnesol is the preferred substrate for the Polygonum minus farnesol dehydrogenase, the geometrical isomers cis,trans-farnesol and cis,cis-farnesol are also oxidized by the enzyme with lower activity. No activity with nerol, p-cumic alcohol, borneol, linalool, menthol, beta-citronellol, 3,7-dihydrolinalool, benzyl alcohol, 2,4-octadien-1-ol, or 2,5-dimethyl-1.5-hexadien-3-ol, tetrahydrogeraniol, tetrahydrolinalool, tetrahydrolavandulol, ethanol, and methanol. Substrate specificity, overview; Persicaria minor [Ahmad-Sohdi 2015]
- (2E,6E)-farnesol + NAD+ -> (2E,6E)-farnesal + NADH + H+ (preferred substrates); Persicaria minor [Ahmad-Sohdi 2015]
- (2E,6E)-farnesol + NADP+ -> (2E,6E)-farnesal + NADPH + H+; Plutella xylostella, Theobroma cacao [Zifruddin 2021, Satyaveanthan 2021]
- (2E,6E)-farnesol + NADP+ -> (2E,6E)-farnesal + NADPH + H+ (NADP+ show 22% of the activity with NAD+); Persicaria minor [Ahmad-Sohdi 2015]
- (2E,6E)-farnesol + NADP+ => (2E,6E)-farnesal + NADPH + H+ (enzyme shows highest affinity for farnesol); Aedes aegypti [Mayoral 2009]
- (2Z,6E)-farnesol + NAD+ -> (2Z,6E)-farnesal + NADH + H+ (66% of the activity with 2-trans,6-trans-farnesol); Persicaria minor [Ahmad-Sohdi 2015]
- (2Z,6Z)-farnesol + NAD+ -> (2Z,6Z)-farnesal + NADH + H+ (47% of the activity with 2-trans,6-trans-farnesol); Persicaria minor [Ahmad-Sohdi 2015]
- (2Z,6Z)-farnesol + NADP+ <=> (2Z,6Z)-farnesal + NADPH + H+ (enzyme shows highest affinity for farnesol); Aedes aegypti [Mayoral 2009]
- (E)-geraniol + NADP+ -> (E)-geranial + NADPH + H+; Aedes aegypti [Mayoral 2009]
- (S)-perillyl alcohol + NAD+ -> ? (34% of the activity with 2-trans,6-trans-farnesol); Persicaria minor [Ahmad-Sohdi 2015]
- (Z)-nerol + NADP+ -> (Z)-neral + NADPH + H+; Aedes aegypti [Mayoral 2009]
- 2-decanol + NADP+ -> ? + NADPH + H+; Aedes aegypti [Mayoral 2009]
- carveol + NAD+ -> ? (32% of the activity with 2-trans,6-trans-farnesol); Persicaria minor [Ahmad-Sohdi 2015]
- cinnamyl alcohol + NAD+ -> ? (35% of the activity with 2-trans,6-trans-farnesol); Persicaria minor [Ahmad-Sohdi 2015]
- cis,trans-farnesol + NADP+ -> cis,trans-farnesal + NADPH; Ipomoea batatas [Inoue 1984]
- citronellol + NADP+ -> ?; Ipomoea batatas [Inoue 1984]
- citronellol + NADP+ -> citronellal + NADPH + H+; Aedes aegypti [Mayoral 2009]
- decanol + NADP+ -> decanal + NADPH; Ipomoea batatas [Inoue 1984]
- geraniol + NAD+ -> ? (37% of the activity with 2-trans,6-trans-farnesol); Persicaria minor [Ahmad-Sohdi 2015]
- geraniol + NADP+ -> ?; Ipomoea batatas [Inoue 1984]
- nerodilol + NAD+ -> ? (36% of the activity with 2-trans,6-trans-farnesol); Persicaria minor [Ahmad-Sohdi 2015]
- nerol + NADP+ -> ?; Ipomoea batatas [Inoue 1984]
- octanol + NADP+ -> octanal + NADPH + H+; Aedes aegypti [Mayoral 2009]
- trans,trans-farnesol + NADP+ <=> trans,trans-farnesal + NADPH (preferred substrate); Ipomoea batatas [Inoue 1984]

Cofactors:
- the enzyme utilizes both NAD+ and NADP+ with a strong preference for NAD+; Persicaria minor [Ahmad-Sohdi 2015]
- NAD+; Persicaria minor [Ahmad-Sohdi 2015]
- NADP+; Persicaria minor [Ahmad-Sohdi 2015]
- NADP+ (NAD+ cannot replace NADP+); Ipomoea batatas [Inoue 1984]
- NADP+ (absolutely required, NAD+ or FAD cannot substitute); Aedes aegypti [Mayoral 2009]
- NADP+ (highly specific for NADP+); Theobroma cacao [Satyaveanthan 2021]

Activators (+):
- FAD (slightly enhances activity); Manduca sexta [Sperry 2001]

Inhibitors (-):
- inhibitory effect of thiol reagents indicates that the SH-group of the enzyme participates in its activity; Ipomoea batatas [Inoue 1984]
- the enzyme activity is inhibited by sulfhydryl reagents, metal-chelating agents and heavy metal ions; Persicaria minor [Ahmad-Sohdi 2015]
- 1,10-phenanthroline (complete inhibition at 1 mM); Persicaria minor [Ahmad-Sohdi 2015]
- 1,10-phenanthroline (weak irreversible inhibitor); Manduca sexta [Sperry 2001]
- 2,2-dipyridyl (52% inhibition at 1 mM); Persicaria minor [Ahmad-Sohdi 2015]
- 5,5'-dithiobis(2-nitrobenzoic acid) (complete inhibition at 1 mM); Persicaria minor [Ahmad-Sohdi 2015]
- Ag+ (complete inhibition at 1 mM); Persicaria minor [Ahmad-Sohdi 2015]
- Ca2+ (24% inhibition at 1 mM); Persicaria minor [Ahmad-Sohdi 2015]
- Cu2+; Manduca sexta [Sperry 2001]
- Cu2+ (complete inhibition at 1 mM); Persicaria minor [Ahmad-Sohdi 2015]
- CuCl2; Ipomoea batatas [Inoue 1984]
- EDTA; Ipomoea batatas [Inoue 1984]
- EDTA (complete inhibition at 1 mM); Persicaria minor [Ahmad-Sohdi 2015]
- farnesyl acetate; Plutella xylostella [Zifruddin 2021]
- Fe3+ (complete inhibition at 1 mM); Persicaria minor [Ahmad-Sohdi 2015]
- glucose oxidase; Manduca sexta [Sperry 2001]
- iodoacetamide (66% inhibition at 1 mM); Persicaria minor [Ahmad-Sohdi 2015]
- Li+ (complete inhibition at 1 mM); Persicaria minor [Ahmad-Sohdi 2015]
- Mg2+ (73% inhibition at 1 mM); Persicaria minor [Ahmad-Sohdi 2015]
- Monoiodoacetamide; Ipomoea batatas [Inoue 1984]
- N-ethylmaleimide; Ipomoea batatas [Inoue 1984]
- p-chloromercuribenzoate (complete inhibition at 1 mM); Persicaria minor [Ahmad-Sohdi 2015]
- Sodium azide (25% inhibition at 1 mM); Persicaria minor [Ahmad-Sohdi 2015]
- Sodium dithionite; Manduca sexta [Sperry 2001]
- Zn2+ (complete inhibition at 1 mM); Persicaria minor [Ahmad-Sohdi 2015]
- ZnCl2; Ipomoea batatas [Inoue 1984]

Ki:
- 0.00002 mM for farnesyl acetate (pH not specified in the publication, temperature not specified in the publication); Plutella xylostella [Zifruddin 2021]

KM:
- Michaelis-Menten kinetics; Persicaria minor [Ahmad-Sohdi 2015]
- 0.001 mM for farnesol; Manduca sexta [Sperry 2001]
- 0.0156 mM for trans,trans-farnesol; Ipomoea batatas [Inoue 1984]
- 0.091 mM for (2E,6E)-farnesol (pH 10.0, 30°C); Aedes aegypti [Mayoral 2009]
- 0.097 mM for (2Z,6Z)-farnesol (pH 10.0, 30°C); Aedes aegypti [Mayoral 2009]
- 0.109 mM for (Z)-nerol (pH 10.0, 30°C); Aedes aegypti [Mayoral 2009]
- 0.133 mM for citronellol (pH 10.0, 30°C); Aedes aegypti [Mayoral 2009]
- 0.17 mM for (2E,6E)-farnesol (pH 9.5, 35°C); Persicaria minor [Ahmad-Sohdi 2015]
- 0.184 mM for 2-decanol (pH 10.0, 30°C); Aedes aegypti [Mayoral 2009]
- 0.195 mM for Octanol (pH 10.0, 30°C); Aedes aegypti [Mayoral 2009]
- 0.208 mM for (E)-geraniol (pH 10.0, 30°C); Aedes aegypti [Mayoral 2009]
- 0.33 mM for (2Z,6E)-farnesol (pH 9.5, 35°C); Persicaria minor [Ahmad-Sohdi 2015]
- 0.42 mM for (2Z,6Z)-farnesol (pH 9.5, 35°C); Persicaria minor [Ahmad-Sohdi 2015]
- 0.71 mM for carveol (pH 9.5, 35°C); Persicaria minor [Ahmad-Sohdi 2015]
- 0.729 mM for geraniol; Ipomoea batatas [Inoue 1984]
- 0.74 mM for NAD+ (pH 9.5, 35°C); Persicaria minor [Ahmad-Sohdi 2015]
- 0.77 mM for (S)-perillyl alcohol (pH 9.5, 35°C); Persicaria minor [Ahmad-Sohdi 2015]
- 1 mM for nerodilol (pH 9.5, 35°C); Persicaria minor [Ahmad-Sohdi 2015]
- 1.04 mM for cinnamyl alcohol (pH 9.5, 35°C); Persicaria minor [Ahmad-Sohdi 2015]
- 12.5 mM for geraniol (pH 9.5, 35°C); Persicaria minor [Ahmad-Sohdi 2015]
- 40 mM for NADP+ (pH 9.5, 35°C); Persicaria minor [Ahmad-Sohdi 2015]

Specific activity:
- 0.27 µmol/min/mg (purified native enzyme, pH 9.5, 35°C); Persicaria minor [Ahmad-Sohdi 2015]
- 9 µmol/min/mg (substrate (2Z,6Z)-farnesol, pH 10.0, 30°C); Aedes aegypti [Mayoral 2009]
- 9.7 µmol/min/mg (substrate (2E,6E)-farnesol, pH 10.0, 30°C); Aedes aegypti [Mayoral 2009]

Function:
- physiological function (the enzyme is involved in the biosynthesis of precursors that can be used for the biosynthetic pathway of juvenile hormone III (JH III, methyl-10R,11-epoxy-3,7,11-trimethyl-2E,6E-dodecadienoate). Deployment of transgenic plant with farnesol dehydrogenase enzyme will be beneficial for use in manipulating juvenile hormone biosynthesis in plants); Persicaria minor [Ahmad-Sohdi 2015]

Expression:
- SDR-1 mRNA levels are very low in the inactive corpora allata of the newly emerged female, but increased over 30-fold 24 h later during the peak of juvenile hormone synthesis; Aedes aegypti [Mayoral 2009]

Source tissue:
- brain (and midgut, of adult female, highest levels of mRNA); Aedes aegypti [Mayoral 2009]
- corpora allata (no farnesol dehydrogenase activity in newly emerged mosquitoes but significant activity 24 h later. SDR-1 mRNA levels are very low in the inactive corpora allata of the newly emerged female, but increased over 30-fold 24 h later during the peak of juvenile hormone synthesis); Aedes aegypti [Mayoral 2009]
- corpus allatum; Manduca sexta [Sperry 2001]
- fat body (and Malpighian tubules, considerable levles of mRNA); Aedes aegypti [Mayoral 2009]
- ganglion (abdominal and thoracic ganglia, high level of mRNA); Aedes aegypti [Mayoral 2009]
- larva; Manduca sexta [Sperry 2001]
- leaf; Persicaria minor [Ahmad-Sohdi 2015]
- malpighian tubule (and fat body, considerable levles of mRNA); Aedes aegypti [Mayoral 2009]
- midgut (and brain, of adult female, highest levels of mRNA); Aedes aegypti [Mayoral 2009]
- root; Ipomoea batatas [Inoue 1984]
- testis (of adult male, substantial level of mRNA); Aedes aegypti [Mayoral 2009]

Subunits:
- tryptic peptide mapping and MALDI-TOF/TOF-MS spectrometric analysis, sequence comparisons, overview; Persicaria minor [Ahmad-Sohdi 2015]
- dimer (2 * 29000, calculated); Aedes aegypti [Mayoral 2009]
- dimer (2 * 47000, SDS-PAGE); Ipomoea batatas [Inoue 1984]
- heterodimer (1 * 65000 + 1 * 70000, SDS-PAGE); Persicaria minor [Ahmad-Sohdi 2015]

Molecular weight:
- 130000 Da (gel filtration); Persicaria minor [Ahmad-Sohdi 2015]
- 29000 Da (2 * 29000, calculated); Aedes aegypti [Mayoral 2009]
- 47000 Da (2 * 47000, SDS-PAGE); Ipomoea batatas [Inoue 1984]
- 60000 Da (gel filtration); Aedes aegypti [Mayoral 2009]
- 65000 Da; Persicaria minor [Ahmad-Sohdi 2015]
- 70000 Da; Persicaria minor [Ahmad-Sohdi 2015]
- 90000 Da (gel filtation); Ipomoea batatas [Inoue 1984]

pH optimum:
- 10-11; Aedes aegypti [Mayoral 2009]
- 6-7; Manduca sexta [Sperry 2001]
- 7-7.5 (reduction of trans,trans-farnesal); Ipomoea batatas [Inoue 1984]
- 9.5; Persicaria minor, Plutella xylostella [Ahmad-Sohdi 2015, Zifruddin 2021]
- 9.5 (oxidation of trans,trans-farnesol); Ipomoea batatas [Inoue 1984]

pH range:
- 6-9 (reduction of trans,trans-farnesal: 60% of maximal activity at pH 6.5 and at pH 8); Ipomoea batatas [Inoue 1984]
- 7-10.5 (oxidation of trans,trans-farnesol: 10% of maximal activity at pH 7.0, 30% of maximal activity at pH 10.2); Ipomoea batatas [Inoue 1984]
- 7.5-11 (activity range, profile overview. At below pH 8.5 or above pH 10.0, the enzyme activity declines sharply); Persicaria minor [Ahmad-Sohdi 2015]

Temperature optimum:
- 25 °C (assay at); Ipomoea batatas [Inoue 1984]
- 35 °C; Persicaria minor [Ahmad-Sohdi 2015]
- 55 °C; Plutella xylostella [Zifruddin 2021]

Temperature range:
- 25-60 °C (activity range, profile overview); Persicaria minor [Ahmad-Sohdi 2015]

pI:
- 6.8 (isoelectric focusing); Persicaria minor [Ahmad-Sohdi 2015]

Thermal stability:
- 30-65 °C (purified native enzyme, 10 min at pH 7.5 in 100 mM tricine-NaOH containing 2.5 mM 2-mercaptoethanol, completely stable up to 30°C, over 90% activity up to 55°C, loss of 80% activity at 60°C, loss of 85% activity at 65°C, and inactivation at 70°C); Persicaria minor [Ahmad-Sohdi 2015]
- 70 °C (stable below); Plutella xylostella [Zifruddin 2021]

Cloning:
- expression in Escherichia coli; Aedes aegypti [Mayoral 2009]

Purification:
- native enzyme 234fold from leaves to apparent homogeneity by two different steps of anion-exchange chromatography and a cation exchange chromatography step, followed by three successive steps of gel filtration; Persicaria minor [Ahmad-Sohdi 2015]
- recombinant enzyme; Aedes aegypti [Mayoral 2009]

Application:
- agriculture (recombinant farnesol dehydrogenase may provide a useful molecular tool in manipulating juvenile hormone biosynthesis to generate transgenic plants for pest control); Persicaria minor [Ahmad-Sohdi 2015]
- biotechnology (recombinant farnesol dehydrogenase may provide a useful molecular tool in manipulating juvenile hormone biosynthesis to generate transgenic plants for pest control); Persicaria minor [Ahmad-Sohdi 2015]

Enzyme: EC 1.1.1.216: farnesol dehydrogenase (NADP+).
Class: Oxidoreductases > Acting on the CH-OH group of donors > With NAD+ or NADP+ as acceptor
Synonyms: dehydrogenase, farnesol (nicotinamide adenine dinucleotide phosphate), More, NAD(P)+-dependent farnesol dehydrogenase, NADP+-dependent farnesol dehydrogenase 1, NADP-farnesol dehydrogenase, SDR-1
KEGG pathways: Biosynthesis of secondary metabolites; Geraniol degradation; Terpenoid backbone biosynthesis
MetaCyc pathways: farnesylcysteine salvage pathway; geraniol and geranial biosynthesis; juvenile hormone III biosynthesis I; juvenile hormone III biosynthesis II
Protein:
- Plutella xylostella, Theobroma cacao [Zifruddin 2021, Satyaveanthan 2021]
- plants growing in an experimental plot at the Institute of Systems Biology of Universiti Kebangsaan Malaysia; Persicaria minor [Ahmad-Sohdi 2015]
- sweet potato, enzyme is formed in response to infection by the black rot fungus Ceratocystis fimbriata; Ipomoea batatas [Inoue 1984]
- tobacco hornworm; Manduca sexta [Sperry 2001]
- SDR-1 (D2WKD9) (NADP+-dependent farnesol dehydrogenase 1); Aedes aegypti [Mayoral 2009]
Names used:
- cf. EC 1.1.1.354; Persicaria minor [Ahmad-Sohdi 2015]
- NAD(P)+-dependent farnesol dehydrogenase; Persicaria minor [Ahmad-Sohdi 2015]
- NADP+-dependent farnesol dehydrogenase 1; Aedes aegypti [Mayoral 2009]
- SDR-1; Aedes aegypti [Mayoral 2009]

References:
[Inoue 1984] Inoue, H.; Tsuji, H.; Uritani, I. Characteriziation and activity change of farnesol dehydrogenase in black rot fungus-infected sweet potato (1984), Agric. Biol. Chem., 48, 733-738.
[Sperry 2001] Sperry, A.E.; Sen, S.E. Farnesol oxidation in insects: evidence that the biosynthesis of insect juvenile hormone is mediated by a specific alcohol oxidase (2001), Insect Biochem. Mol. Biol., 31, 171-178.
[Mayoral 2009] Mayoral, J.G.; Nouzova, M.; Navare, A.; Noriega, F.G. NADP+-dependent farnesol dehydrogenase, a corpora allata enzyme involved in juvenile hormone synthesis (2009), Proc. Natl. Acad. Sci. USA, 106, 21091-21096.
[Ahmad-Sohdi 2015] Ahmad-Sohdi, N.A.; Seman-Kamarulzaman, A.F.; Mohamed-Hussein, Z.A.; Hassan, M. Purification and characterization of a novel NAD(P)+-farnesol dehydrogenase from Polygonum minus leaves (2015), PLoS ONE, 10, e0143310.
[Zifruddin 2021] Zifruddin, A.N.; Mohamad-Khalid, K.A.; Suhaimi, S.A.; Mohamed-Hussein, Z.A.; Hassan, M. Molecular characterization and enzyme inhibition studies of NADP+-farnesol dehydrogenase from diamondback moth, Plutella xylostella (Lepidoptera Plutellidae) (2021), Biosci. Biotechnol. Biochem., 85, 1628-1638 .
[Satyaveanthan 2021] Satyaveanthan, M.; Suhaimi, S.; Ng, C.; Muhd-Noor, N.; Awang, A.; Lam, K.; Hassan, M. Purification, biochemical characterisation and bioinformatic analysis of recombinant farnesol dehydrogenase from Theobroma cacao (2021), Plant Physiol. Biochem., 161, 143-155 .